Relations of Homo sapiens NKRF in Comparative Toxicogenomics Database, through Pathway Commons
Pathway Commons computed the links between genes from records about chemicals. Many just mean that two genes share a chemical or a treatment in the cited papers.

NKRF has its state changed by CXCL8 [PMID 25435355, 28238931]; HSPA1A [PMID 25435355, 31730894]; OGA.
NKRF is affected by 17beta-estradiol [PMID 31614463]; Zinc deficiency [PMID 18593933]; acrolein [PMID 32699268]; acrylamide [PMID 32763439]; aflatoxin B1 [PMID 30157460]; alpha-pinene [PMID 32699268]; arsenite(3-) [PMID 20199942]; atrazine [PMID 22378314]; benzo[a]pyrene [PMID 25435355, 27901495]; benzo[e]pyrene [PMID 30157460]; caffeine [PMID 35688186]; coumarin [PMID 35688186]; enzyme inhibitor [PMID 23301498]; melphalan [PMID 22363485]; methapyrilene [PMID 30157460]; methyl methanesulfonate [PMID 23649840]; ozone [PMID 32699268]; ribonucleotide; temozolomide [PMID 31758290]; valproic acid [PMID 29154799]; volatile organic compound [PMID 32699268]; zoledronic acid [PMID 20977926].